sulindac sulfide
Ovis aries, Comparative Toxicogenomics Database, MeSH C025462

Interactions in context:
- sulindac sulfide binds to and results in decreased activity of PTGS1 protein (PMID 11844707)
